Pathway: riboflavin biosynthesis
Organism: Leptospira borgpetersenii serovar Hardjo-bovis (strain JB197)

Class: Cofactor biosynthesis

Sub-pathway: riboflavin from 2-hydroxy-3-oxobutyl phosphate and 5-amino-6-(D-ribitylamino)uracil
Step 1 of 2: 6,7-dimethyl-8-ribityllumazine synthase, gene ribH (LBJ_2504), UniProt Q04Q79, EC 2.5.1.78
  (2S)-2-hydroxy-3-oxobutyl phosphate + 5-amino-6-(D-ribitylamino)uracil = 6,7-dimethyl-8-(1-D-ribityl)lumazine + phosphate + 2 H2O + H(+) [RHEA:26152]
  Evidence for the pathway: by sequence model
